Ortholog: complement C1q and tumor necrosis factor-related protein 3
KEGG ortholog K24236
Symbol: C1QTNF3

Functional classification:
  KEGG Orthology (KO) > Brite Hierarchies > Protein families: signaling and cellular processes > Domain-containing proteins not elsewhere classified
  Domain-containing proteins not elsewhere classified > C1q domain-containing proteins > CBLN / gliacolin group proteins

Genes in model organisms:
  Homo sapiens (human): C1QTNF3
  Mus musculus (house mouse): C1qtnf3
  Rattus norvegicus (rat): C1qtnf3

References:
  Peterson JM et al. C1q/TNF-related protein-3 (CTRP3), a novel adipokine that regulates hepatic glucose output. J Biol Chem 285:39691-701 (2010) PMID:20952387
